Relations of Homo sapiens PPP1R3A in Comparative Toxicogenomics Database, through Pathway Commons

PPP1R3A is affected by S-(1,2-dichlorovinyl)-L-cysteine [PMID 35811015]; aflatoxin B1 [PMID 27153756]; benzo[a]pyrene [PMID 27901495]; daunorubicin [PMID 26537877, 28940058]; doxorubicin [PMID 26537877, 28940058, 29803840]; mitoxantrone [PMID 26537877, 28940058]; paracetamol [PMID 26690555]; sunitinib [PMID 31533062]; testosterone enanthate [PMID 17440010]; triclosan [PMID 30510588]; valproic acid [PMID 29154799].